MNXR191945: D-glyceraldehyde-3-phosphate:NADP+ oxidoreductase (phosphorylating)

Reaction: (2R)-3-phospho-glyceroyl phosphate + H(+) + NADPH = D-glyceraldehyde 3-phosphate + NADP(+) + phosphate
Mass and charge balanced.
Compounds:
- (2R)-3-phospho-glyceroyl phosphate (MNXM1364464; chebi:57604), C3H4O10P2, charge -4, SMILES O=C(OP(=O)([O-])[O-])[C@H](O)COP(=O)([O-])[O-]
- H(+) (MNXM1; mnx:PROTON), H, charge 1, SMILES [H+]
- NADPH (MNXM738702; chebi:57783), C21H26N7O17P3, charge -4, SMILES NC(=O)C1=CN([C@@H]2O[C@H](COP(=O)([O-])OP(=O)([O-])OC[C@H]3O[C@@H](N4C=NC5=C4N=CN=C5N)[C@H](OP(=O)([O-])[O-])[C@@H]3O)[C@@H](O)[C@H]2O)C=CC1
- D-glyceraldehyde 3-phosphate (MNXM1372045; chebi:59776), C3H5O6P, charge -2, SMILES O=C[C@H](O)COP(=O)([O-])[O-]
- NADP(+) (MNXM5; chebi:58349), C21H25N7O17P3, charge -3, SMILES NC(=O)C1=CC=C[N+]([C@@H]2O[C@H](COP(=O)([O-])OP(=O)([O-])OC[C@H]3O[C@@H](N4C=NC5=C4N=CN=C5N)[C@H](OP(=O)([O-])[O-])[C@@H]3O)[C@@H](O)[C@H]2O)=C1
- phosphate (MNXM9; chebi:43474), HO4P, charge -2, SMILES [H]OP(=O)([O-])[O-]
EC numbers: 1.2.1.12 (glyceraldehyde-3-phosphate dehydrogenase (phosphorylating)); 1.2.1.13 (glyceraldehyde-3-phosphate dehydrogenase (NADP(+)) (phosphorylating)); 1.2.1.59 (glyceraldehyde-3-phosphate dehydrogenase (NAD(P)(+)) (phosphorylating))

The same reaction in each source database:
- KEGG R01063 (D-glyceraldehyde-3-phosphate:NADP+ oxidoreductase (phosphorylating)): D-Glyceraldehyde 3-phosphate + Orthophosphate + NADP+ <=> 3-Phospho-D-glyceroyl phosphate + NADPH + H+
- MetaCyc 1.2.1.13-RXN: D-glyceraldehyde 3-phosphate + phosphate + NADP+ <= 3-phospho-D-glyceroyl phosphate + NADPH + H+
- Rhea 10296: D-glyceraldehyde 3-phosphate + phosphate + NADP(+) = (2R)-3-phospho-glyceroyl phosphate + NADPH + H(+)
- SABIO-RK 7845: H+ + NADPH + 3-Phospho-D-glyceroyl phosphate = D-Glyceraldehyde 3-phosphate + Phosphate + NADP+
- ModelSEED rxn00782 (D-glyceraldehyde-3-phosphate:NADP+ oxidoreductase (phosphorylating); D-Glyceraldehyde-3-phosphate:NADP+ oxidoreductase(phosphorylating); GAPDH; NADP+-dependent glyceraldehyde phosphate dehydrogenase; NADP+-glyceraldehyde phosphate dehydrogenase; NADP+-glyceraldehyde-3-phosphate dehydrogenase; NADP+-triose phosphate dehydrogenase; R01063; dehydrogenase, glyceraldehyde phosphate (nicotinamide adenine dinucleotide phosphate) (phosphorylating); glyceraldehyde phosphate dehydrogenase (nicotinamide adenine dinucleotide phosphate) (phosphorylating); glyceraldehyde-3-phosphate dehydrogenase (NAD(P)+) (phosphorylating); glyceraldehyde-3-phosphate dehydrogenase (NADP+) (phosphorylating); triosephosphate dehydrogenase (NADP+)): NADP + Phosphate + Glyceraldehyde3-phosphate = NADPH + H+ + 1,3-Bisphospho-D-glycerate
- ModelSEED rxn17199 (dehydrogenase, glyceraldehyde phosphate (nicotinamide adenine dinucleotide phosphate) (phosphorylating); 1.2.1.13-RXN.d; D-Glyceraldehyde-3-phosphate:NADP+ oxidoreductase(phosphorylating); D-glyceraldehyde-3-phosphate:NADP+ oxidoreductase (phosphorylating); GAPDH; NADP+-dependent glyceraldehyde phosphate dehydrogenase; NADP+-glyceraldehyde phosphate dehydrogenase; NADP+-glyceraldehyde-3-phosphate dehydrogenase; NADP+-triose phosphate dehydrogenase; glyceraldehyde phosphate dehydrogenase (nicotinamide adenine dinucleotide phosphate) (phosphorylating); glyceraldehyde-3-phosphate dehydrogenase (NAD(P)+) (phosphorylating); glyceraldehyde-3-phosphate dehydrogenase (NADP+) (phosphorylating); triosephosphate dehydrogenase (NADP+)): NADP + Phosphate + Glyceraldehyde3-phosphate = NADPH + H+ + 1,3-Bisphospho-D-glycerate
- ModelSEED rxn37888 (1.2.1.13-RXN.e; D-Glyceraldehyde-3-phosphate:NADP+ oxidoreductase(phosphorylating); D-glyceraldehyde-3-phosphate:NADP+ oxidoreductase (phosphorylating); GAPDH; NADP+-dependent glyceraldehyde phosphate dehydrogenase; NADP+-glyceraldehyde phosphate dehydrogenase; NADP+-glyceraldehyde-3-phosphate dehydrogenase; NADP+-triose phosphate dehydrogenase; dehydrogenase, glyceraldehyde phosphate (nicotinamide adenine dinucleotide phosphate) (phosphorylating); glyceraldehyde phosphate dehydrogenase (nicotinamide adenine dinucleotide phosphate) (phosphorylating); glyceraldehyde-3-phosphate dehydrogenase (NAD(P)+) (phosphorylating); glyceraldehyde-3-phosphate dehydrogenase (NADP+) (phosphorylating); triosephosphate dehydrogenase (NADP+)): NADP + Phosphate + Glyceraldehyde3-phosphate = NADPH + H+ + 1,3-Bisphospho-D-glycerate
- VMH GAPD_NADP: Nicotinamide adenine dinucleotide phosphate + hydrogenphosphate + Glyceraldehyde 3-phosphate => Nicotinamide adenine dinucleotide phosphate - reduced + h + 3-Phospho-D-glyceroyl phosphate
